Organism: Homo sapiens

Regulation collected from pathway and interaction resources:
Binding partners, no direction known: LRRK2 [IntAct, Lit-BM-17; PMID 24510904, 24947832]; ZNG1B [HPRD, SPIKE; PMID 16169070]

Intercellular roles and location: intracellular

Target: ECHS1
Identifier: P30084
Protein name: Enoyl-CoA hydratase, mitochondrial